MNXR100475: L-gulonate transport

Reaction: PMF [side 1] + L-gulonate [side 1] = PMF [side 2] + L-gulonate [side 2]
Mass and charge balanced. Transport between compartments.
Compounds:
- PMF (MNXM01; mnx:PMF), H, charge 1, SMILES [H+]
- L-gulonate (MNXM1927; chebi:13115), C6H11O7, charge -1, SMILES O=C([O-])[C@@H](O)[C@@H](O)[C@H](O)[C@@H](O)CO

The same reaction in each source database:
- BiGG GULNLtpp (L-gulonate transport): H+ [cytosol] + L-gulonate [cytosol] = H+ [periplasm] + L-gulonate [periplasm]
